cds1 (ZFIN:ZDB-GENE-070705-78)
Organism: Danio rerio
Type: Gene Ontology causal activity model

Annotated activities:
- cds1 acts causally upstream of or within angiogenesis [mutant phenotype: PMID 22649102]
- cds1 acts causally upstream of or within positive regulation of ERK1 and ERK2 cascade [mutant phenotype: PMID 22649102]